Methyl fluoride degradation pathway (EAWAG Biocatalysis/Biodegradation Database)

Methyl fluoride Pathway Map
Methyl fluoride, or Freon 41, is a gas that has been investigated as an inhibitor of methanotrophy and nitrification in soils (Oremland & Culbertson, 1992) More recently, methyl fluoride metabolism has been investigated (Hyman et al., 1994).
Organisms known to start this pathway: Nitrosomonas europaea.

Reactions in order from the starting compound:
1. ammonia monooxygenase (EC 1.14.99.39): Methyl fluoride (CF) + O2 + AH2 => Formaldehyde (C=O) + H2O + A + HF; reference: Hyman MR, Page CL, Arp DJ. Appl Environ Microbiol (1994) 60(8): 3033-5.

Text map:
            Methyl fluoride (MF)
           Nitrosomonas europaea
                     |
                     |
                     | ammonia
                     | monooxygenase
                     |
                     |
                     v
                Formaldehyde
                     |
                     |
                     |
                     |
                     |
                     |
                     v
                   to the
             C1 Metabolic Cycle